Regulon: TPP regulon
Species: Streptococcus pyogenes M1 GAS
Database: RegPrecise 3
Biological process: Thiamine biosynthesis
Effector: Thiamine pyrophosphate
Regulator family: RF00059
Regulog: TPP - Streptococcaceae
Regulator type: RNA regulatory element
Size: 1 genes in 1 operons
Method: comparative genomics reconstruction; positions are relative to the first gene's start codon

Regulated operons:
- thiT. Element: ATATTTCACAAAGGA... at -142 (score 70.2). Genes: thiT (SPy0600): Substrate-specific component ThiT of thiamin ECF transporter.
